Caption: Speculation on the biosynthetic pathway of dendrobine. OPP−: diphosphate group, compound of D. nobile (inside the bold black box)
Paper: The Integration of the Metabolome and Transcriptome for Dendrobium nobile Lindl. in Response to Methyl Jasmonate. Daoyong Gong, et al. Molecules. 2023 Dec;28(23). PMC10707931, F12
Pathway figure: Speculation on the biosynthetic pathway of dendrobine
